Complex: Collagen type VI trimer
Organism: Bos taurus
Complex Portal accession: CPX-4124
Also called: Type VI collagen
Assembly: Heterotrimer

May play a role as an interface between the main collagen fibril network and the cells.

Properties: Forms a short triple helical domain, containing a single cysteine/chain, with prominent globular ends. It dimerises by antiparallel association and tetramerises by lateral association of dimers. The association of tetramers is via their extremities which forms beaded filaments.

Gene Ontology: collagen type VI trimer (GO:0005589); extracellular matrix structural constituent (GO:0005201)

Components:
1. COL6A3 (UniProt E1BB91), 1 copy
2. COL6A1 (UniProt E1BI98), 1 copy
3. COL6A2 (UniProt F1MKG2), 1 copy

Evidence: biological system reconstruction evidence based on inference from background scientific knowledge used in manual assertion (ECO:0005547)
References: PMID 17876790, PMID 1916105